A human gene variant entry

## Variations
mutations; OmimVar: 601309

## Networks
HH signaling (nt06501)

## Diseases
Holoprosencephaly (H00267)
Basal cell nevus syndrome (H00895)

Name of this variant: PTCH1 mutation
KEGG variant 5727v2, Homo sapiens
Type: Loss of function
Gene: PTCH1  patched 1

## References
Sasai N et al. Hedgehog Signal and Genetic Disorders. Front Genet 10:1103 (2019) PMID:31781166
